RECON1: genome-scale metabolic model of Homo sapiens
A model in the BiGG Models knowledgebase.

The model has 3741 reactions, 2766 metabolites and 1905 genes. Metabolites by compartment: cytosol 995, extracellular space 404, mitochondria 393, golgi apparatus 284, endoplasmic reticulum 235, lysosome 217, peroxisome/glyoxysome 143, nucleus 95.

Subsystems (reactions, genes):
- Transport, Extracellular: 511, 194
- Extracellular exchange: 404, 0
- Transport, Mitochondrial: 189, 30
- Nucleotides: 167, 107
- N-Glycan Biosynthesis: 108, 36
- Carnitine shuttle: 107, 6
- Transport, Endoplasmic Reticular: 94, 4
- Sphingolipid Metabolism: 79, 39
- Transport, Peroxisomal: 79, 1
- Keratan sulfate degradation: 75, 11
- Transport, Golgi Apparatus: 72, 12
- Transport, Lysosomal: 71, 25
- Inositol Phosphate Metabolism: 67, 59
- Transport, Nuclear: 62, 0
- Keratan sulfate biosynthesis: 59, 21
- Steroid Metabolism: 58, 33
- Glycerophospholipid Metabolism: 51, 68
- Folate Metabolism: 50, 13
- R Group Synthesis: 50, 0
- Tyrosine metabolism: 49, 41
- Blood Group Biosynthesis: 46, 11
- Chondroitin / heparan sulfate biosynthesis: 45, 43
- Tryptophan metabolism: 44, 44
- Chondroitin sulfate degradation: 44, 10
- Cholesterol Metabolism: 43, 27
- Fatty Acid Metabolism: 42, 18
- Bile Acid Biosynthesis: 41, 16
- Fatty acid activation: 37, 10
- Glycosylphosphatidylinositol (GPI)-anchor biosynthesis: 36, 23
- Vitamin A Metabolism: 35, 15
- Arginine and Proline Metabolism: 33, 33
- Pyruvate Metabolism: 31, 40
- Glycolysis/Gluconeogenesis: 31, 80
- Glycine, Serine, and Threonine Metabolism: 30, 25
- Valine, Leucine, and Isoleucine Metabolism: 30, 28
- Fatty acid oxidation: 29, 5
- Heparan sulfate degradation: 27, 6
- Intracellular demand: 26, 0
- Urea cycle/amino group metabolism: 25, 20
- Eicosanoid Metabolism: 25, 24
- Fatty acid elongation: 25, 5
- Aminosugar Metabolism: 24, 23
- NAD Metabolism: 23, 15
- Lysine Metabolism: 22, 31
- Starch and Sucrose Metabolism: 21, 27
- Cysteine Metabolism: 20, 15
- Pyrimidine Catabolism: 19, 14
- Fatty acid oxidation, peroxisome: 19, 6
- Pentose Phosphate Pathway: 18, 15
- Citric Acid Cycle: 17, 26
- N-Glycan Degradation: 16, 15
- Fructose and Mannose Metabolism: 16, 29
- CYP Metabolism: 15, 16
- O-Glycan Biosynthesis: 15, 23
- Glyoxylate and Dicarboxylate Metabolism: 15, 30
- Vitamin D: 14, 3
- Ubiquinone Biosynthesis: 14, 4
- Ascorbate and Aldarate Metabolism: 13, 13
- Triacylglycerol Synthesis: 13, 24
- Miscellaneous: 13, 27
- Alanine and Aspartate Metabolism: 12, 13
- Glutamate metabolism: 12, 15
- Pentose and Glucuronate Interconversions: 12, 5
- Selenoamino acid metabolism: 12, 17
- Biotin Metabolism: 12, 2
- Galactose metabolism: 12, 19
- Propanoate Metabolism: 11, 17
- beta-Alanine metabolism: 11, 20
- Purine Catabolism: 11, 6
- Glutathione Metabolism: 11, 16
- Histidine Metabolism: 11, 22
- Heme Biosynthesis: 10, 8
- IMP Biosynthesis: 10, 6
- Nucleic acid degradation: 9, 1
- Phenylalanine metabolism: 9, 13
- Limonene and pinene degradation: 9, 15
- Tetrahydrobiopterin: 9, 5
- Vitamin B6 Metabolism: 9, 4
- Pyrimidine Biosynthesis: 8, 6
- C5-Branched dibasic acid metabolism: 8, 3
- Taurine and hypotaurine metabolism: 7, 5
- Oxidative Phosphorylation: 6, 92
- ROS Detoxification: 6, 4
- CoA Biosynthesis: 6, 7
- Thiamine Metabolism: 6, 2
- Methionine Metabolism: 5, 11
- Alkaloid biosynthesis II: 5, 5
- Hyaluronan Metabolism: 5, 6
- Nucleotide Sugar Metabolism: 5, 2
- Riboflavin Metabolism: 4, 4
- CoA Catabolism: 4, 4
- Butanoate Metabolism: 3, 9
- D-alanine metabolism: 3, 3
- Salvage Pathway: 3, 2
- D-arg and D-orn metabolism: 2, 1
- Stilbene, coumarine and lignin biosynthesis: 2, 2
- Heme Degradation: 2, 4
- Vitamin B12 Metabolism: 2, 1
- Others: 2, 0
- Tyr, Phe, Trp Biosynthesis: 1, 1